Pathway figure: Multiple signaling pathways in Sertoli cells: recent findings in spermatogenesis
Paper: Multiple signaling pathways in Sertoli cells: recent findings in spermatogenesis. Fei-Da Ni, et al. Cell Death Dis. 2019 Aug;10(8):541. PMC6637205, F1
Candidate Homo sapiens genes, from OCR of the figure and alias matching: SLC2A3, LDHC, PRKAG3, LDHA, LDHB, PRKAA2, PRKAG1, MCTS1, TWIST1, SMAD2, SMAD3, SMAD4, MAPK14, MAPK1, MAPK3, PRKAG2, PRKAA1, PRKAB1, PRKAB2, SMAD1, MAPK13, MAPK12, SMAD6, SMAD7, MAPK8, SMAD5, MAPK11, MAPK9, MAPK10, SMAD9, TGFB1, TGFB2, TGFB3

Caption: The TGF-β/Smad signaling pathway regulates spermatogenesis via controlling AJ, TJ dynamics, and Sertoli cell proliferation (green). The AMPK signaling pathway regulates TJ dynamics, lactate production, and Sertoli cell proliferation (purple). The MAPK signaling pathway influences AJ, TJ dynamics, and spermatogonia stem cell self-renewal, and ultimately supports spermatogenesis (red)
